Pathway figure: Role of PGE2 in bridging TLR4 signaling and intestinal tumorigenesis
Paper: The role of prostaglandin E2 (PGE 2) in toll-like receptor 4 (TLR4)-mediated colitis-associated neoplasia. Yasmin Hernandez, et al. BMC Gastroenterol. 2010;10:82-82. PMC2912804, Figure 7
Possible Homo sapiens genes, matched automatically to the figure's text: MT-CO2, TLR4, EGFR, AR

Caption: Role of PGE2 in bridging TLR4 signaling and intestinal tumorigenesis. A. In WT intestine, TLR4 expression is increased in chronic inflammation and PGE 2 synthesis is induced by Cox-2 induction. Produced PGE 2 stimulates the expression and release of AR and then EGFR activation either directly or through AR release. Sustained activation of this pathway results in aberrant cell proliferation and tumorigenesis. B. In the absence of TLR4, chronic intestinal inflammation does not induce tumorigenesis. C. When PGE 2 is exogenously administered to TLR4-/- mice ①, PGE 2 activates EGFR either directly ④ or through AR ②③. This may be not enough to induce tumorigenesis. However, exogenous PGE 2 induces Cox-2 production in macrophages ⑤ that causes the release of endogenous PGE 2, forming a positive feedback loop, which induces tumorigenesis ⑥.
